Organism: Mus musculus

Ligands in cell-cell communication lists:
Dcpp3: listed by Baccin 2020; other ligand; curators' verdict: not expressed
Sbpl: listed by ConnectomeDB2025; inferred from the human pair; PMID 20802527
Zg16 (Zymogen granule membrane protein 16): listed by Cain 2020

Receptor: Tlr5
Protein name: Toll-like receptor 5